# KLF13 (KLF transcription factor 13)

Organism: Homo sapiens
Source: TRRUST v2
Content: regulatory links found by sentence-based text mining and checked by hand

Repressed targets (1):
- LDLR (low density lipoprotein receptor): PMID 16303770

Targets, direction not stated (1):
- CCL5 (C-C motif chemokine ligand 5): PMID 17513757, 22797700
